MNXR132310: trypsin

Reaction: N-Ethoxycarbonyl-D-phenylalanyl-L-prolyl-alpha-azalysine + 4-nitrophenol = N-Ethoxycarbonyl-D-phenylalanyl-L-prolyl-alpha-azalysine p-nitrophenyl ester + H2O
Not balanced or not checked.
EC numbers: 3.4.21.4 (trypsin); 3.4.21.7 (plasmin)

The same reaction in each source database:
- SABIO-RK 13759: H2O + N-Ethoxycarbonyl-D-phenylalanyl-L-prolyl-alpha-azalysine p-nitrophenyl ester = p-Nitrophenol + N-Ethoxycarbonyl-D-phenylalanyl-L-prolyl-alpha-azalysine
